Reaction: NADH + 4-ketofructose 1,6-bisphosphate = beta-D-fructose 1,6-bisphosphate + NAD(+)
Not balanced or not checked.

The same reaction in each source database:
- BiGG: H+ + Nicotinamide adenine dinucleotide - reduced + 4-ketofructose 1,6-bisphosphate = D-Fructose 1,6-bisphosphate + Nicotinamide adenine dinucleotide
- ModelSEED: NAD + D-fructose-1,6-bisphosphate = NADH + H+ + 4-ketofructose 1,6-bisphosphate

Names: fructose-bisphosphate oxidase; FBPO

Source identifiers: BiGG FBPO, ModelSEED rxn10520
MetaNetX MNXR191075
